Protein: BUD2
Organism: Saccharomyces cerevisiae S288C
Source: Gene Ontology annotations (SGD)
Regulator gene: S000001575, GTPase-activating protein BUD2

Regulated targets (1):
- BUD2 (S000001575), GTPase-activating protein BUD2: target of GTPase activator activity, direct assay, PMID 8371782
